A lipid-related gene of Rattus norvegicus (LIPID MAPS Proteome Database).

EC Number: 2.8.2.14
Summary: catalyses the metabolic activation of potent carcinogenic polycyclic arylmethanols [RGD, Feb 2006]
Catalytic Activity: 3'-phosphoadenylyl sulfate + glycolithocholate = adenosine 3',5'-bisphosphate + glycolithocholate 3-sulfate.
Catalytic Activity: 3'-phosphoadenylyl sulfate + taurolithocholate = adenosine 3',5'-bisphosphate + taurolithocholate sulfate.
Function: Sulfotransferase that utilizes 3'-phospho-5'-adenylyl sulfate (PAPS) as sulfonate donor to catalyze sulfonation of hydroxysteroids and xenobiotics. Bioactivation of carcinogenic polycyclic arylmethanols.
Induction: Induced by estrogens and suppressed by androgens. Expression is under the influence of pituitary growth hormone and thyroid hormone.
Similarity: Belongs to the sulfotransferase 1 family
Subcellular Location: Cytoplasm.
KEGG pathways: Bile secretion; Chemical carcinogenesis; Metabolism of xenobiotics by cytochrome P450
GO function: 3'-phosphoadenosine 5'-phosphosulfate binding (IDA); alcohol sulfotransferase activity (IDA); bile-salt sulfotransferase activity (IEA); drug binding (IDA); sulfotransferase activity (IDA); transferase activity (IDA)
GO process: aging (IEP); cellular response to vitamin D (IDA); drug metabolic process (IDA); response to activity (IEP); response to insecticide (IEP); response to nutrient levels (IEP); steroid metabolic process (IDA); sulfation (IDA)
GO component: cytoplasm (IDA); cytosol (IDA)
Domains: P-loop containing nucleoside triphosphate hydrolase; Sulfotransferase domain

Together, these records describe Sult2a1, sulfotransferase family 2A, dehydroepiandrosterone (DHEA)-preferring, member 1 (Rattus norvegicus).